Organism: Escherichia coli O7:K1 (strain IAI39 / ExPEC)

Sub-pathway: L-serine from 3-phospho-D-glycerate
Step 2 of 3: Phosphoserine aminotransferase, gene serC (ECIAI39_2241), UniProt B7NM68, EC 2.6.1.52
  O-phospho-L-serine + 2-oxoglutarate = 3-phosphooxypyruvate + L-glutamate [RHEA:14329]
  4-(phosphooxy)-L-threonine + 2-oxoglutarate = (R)-3-hydroxy-2-oxo-4-phosphooxybutanoate + L-glutamate [RHEA:16573]
  Cofactors: pyridoxal 5'-phosphate
  Location: Cytoplasm
  Function: Catalyzes the reversible conversion of 3-phosphohydroxypyruvate to phosphoserine and of 3-hydroxy-2-oxo-4-phosphonooxybutanoate to phosphohydroxythreonine.
  Evidence for the pathway: by sequence model

Pathway: L-serine biosynthesis (amino-acid biosynthesis) in Escherichia coli O7:K1 (strain IAI39 / ExPEC).
